RHEA:22904: ent-7alpha-hydroxykaur-16-en-19-oate + reduced [NADPH--hemoprotein reductase] + O2 = gibberellin A12 aldehyde + oxidized [NADPH--hemoprotein reductase] + 2 H2O + H(+)

Left side:
- ent-7alpha-hydroxykaur-16-en-19-oate [ent-7α-hydroxykaur-16-en-19-oate]: CHEBI:57298; formula C20H29O3, charge -1; SMILES C=C1C[C@]23C[C@H]1CC[C@H]2[C@]1(C)CCC[C@@](C)(C(=O)[O-])[C@H]1C[C@@H]3O
- reduced [NADPH--hemoprotein reductase]: GENERIC:11964; reactive part FMNH2 (CHEBI:57618)
- O2 [dioxygen]: CHEBI:15379; formula O2, charge 0; SMILES O=O
Right side:
- gibberellin A12 aldehyde [gibberellin A12 aldehyde(1−)]: CHEBI:57432; formula C20H27O3, charge -1; SMILES C=C1C[C@]23C[C@H]1CC[C@H]2[C@]1(C)CCC[C@@](C)(C(=O)[O-])[C@H]1[C@@H]3C=O
- oxidized [NADPH--hemoprotein reductase]: GENERIC:11965; reactive part FMN (CHEBI:58210)
- H(+) [hydron]: CHEBI:15378; formula H, charge 1; SMILES [H+]
- 2 x H2O [water]: CHEBI:15377; formula H2O, charge 0; SMILES O
Reaction SMILES (left to right): [H][C@]12C[C@H](O)[C@]34CC(=C)[C@H](CC[C@@]3([H])[C@]1(C)CCC[C@@]2(C)C(=O)[O-])C4.CC1=C(C)C=C2C(=C1)NC1=C(NC(=O)NC1=O)N2C[C@H](O)[C@H](O)[C@H](O)COP(=O)([O-])[O-].O=O>>[H][C@]12CC[C@]3([H])[C@](CC1=C)(C2)[C@@H](C=O)[C@@]1([H])[C@@]3(C)CCC[C@@]1(C)C(=O)[O-].CC1=C(C)C=C2C(=C1)/N=C1/C(=O)[N-]C(=O)N=C1N2C[C@H](O)[C@H](O)[C@H](O)COP(=O)([O-])[O-].[H]O[H].[H]O[H].[H+]
Status: approved, chemically balanced.
Cross-references: MetaCyc RXN1F-160; KEGG R06295
Comment: RHEA:22904 part of RHEA:33219.

Enzymes curated in Swiss-Prot (4 proteins, 3 organisms):
- Arabidopsis thaliana (Mouse-ear cress): KAO1, Ent-kaurenoic acid oxidase 1 (O23051; physiological direction left-to-right; experimental; PMID:11172076); KAO2, Ent-kaurenoic acid oxidase 2 (Q9C5Y2; physiological direction left-to-right; experimental; PMID:11172076)
- Hordeum vulgare (Barley): KAO1, Ent-kaurenoic acid oxidase 1 (Q9AXH9; physiological direction left-to-right; experimental; PMID:11172076)
- Oryza sativa subsp. japonica (Rice): KAO, Ent-kaurenoic acid oxidase (Q5VRM7; physiological direction left-to-right; by similarity)

Literature: PMID:11172076
